a tRNA with a 3' CC end (cpd42885) in ModelSEED biochemistry

Formed in:
- 2 CTP + a tRNA precursor <=> 2 PPi + a tRNA with a 3' CC end (rxn54778)
Consumed in:
- ATP + a tRNA with a 3' CC end <=> PPi + a tRNA with a 3' CCA end (rxn54779)